Reaction: H(+) (MNXM1) + NADPH (MNXM738702) + 5-dehydro-D-fructose (MNXM855) = keto-L-sorbose (MNXM59041) + NADP(+) (MNXM5)
Mass and charge balanced.
Compounds:
- H(+) (MNXM1; mnx:PROTON), H, charge 1, SMILES [H+]
- NADPH (MNXM738702; chebi:57783), C21H26N7O17P3, charge -4, SMILES NC(=O)C1=CN([C@@H]2O[C@H](COP(=O)([O-])OP(=O)([O-])OC[C@H]3O[C@@H](N4C=NC5=C4N=CN=C5N)[C@H](OP(=O)([O-])[O-])[C@@H]3O)[C@@H](O)[C@H]2O)C=CC1
- 5-dehydro-D-fructose (MNXM855; chebi:17011), C6H10O6, charge 0, SMILES O=C(CO)[C@@H](O)[C@H](O)C(=O)CO
- keto-L-sorbose (MNXM59041; chebi:13172), C6H12O6, charge 0, SMILES O=C(CO)[C@@H](O)[C@H](O)[C@@H](O)CO
- NADP(+) (MNXM5; chebi:58349), C21H25N7O17P3, charge -3, SMILES NC(=O)C1=CC=C[N+]([C@@H]2O[C@H](COP(=O)([O-])OP(=O)([O-])OC[C@H]3O[C@@H](N4C=NC5=C4N=CN=C5N)[C@H](OP(=O)([O-])[O-])[C@@H]3O)[C@@H](O)[C@H]2O)=C1

The same reaction in each source database:
- MetaCyc: keto-L-sorbose + NADP+ = 5-dehydro-D-fructose + NADPH + H+
- Rhea: keto-L-sorbose + NADP(+) = 5-dehydro-D-fructose + NADPH + H(+)
- ModelSEED: NADP + keto-L-sorbose = NADPH + H+ + 5-Dehydro-D-fructose

Names: sorbose 5-dehydrogenase (NADP(+))
EC numbers: 1.1.1.123 (sorbose 5-dehydrogenase (NADP(+)))
Source identifiers: MetaCyc SORBOSE-5-DEHYDROGENASE-NADP+-RXN, Rhea 15001, ModelSEED rxn41559
MetaNetX MNXR123882
